One subsystem of iMM1415, a genome-scale metabolic model of Mus musculus: 78 reactions and 12 genes.

- Alpha GalNAc globoside (homo sapiens) [cytosol] <=> Alpha GalNAc globoside (homo sapiens) [golgi apparatus]. Acgagbside hs intracellular transport, no gene assigned.
- Type IIIA glycolipid [golgi apparatus] <=> Type IIIA glycolipid [cytosol]. Blood group intracellular transport, no gene assigned.
- Type IIIAb [golgi apparatus] <=> Type IIIAb [cytosol]. Blood group intracellular transport, no gene assigned.
- N-Acetyl-D-galactosamine [golgi apparatus] <=> N-Acetyl-D-galactosamine [cytosol]. N-acetyl-galactosamine intracellular transport, no gene assigned.
- Beta GalNAc globoside (homo sapiens) [cytosol] <=> Beta GalNAc globoside (homo sapiens) [golgi apparatus]. Acgbgbside hs intracellular transport, no gene assigned.
- Sialyl (1,3) sialyl (2,6) galactosylgloboside (homo sapiens) [cytosol] <=> Sialyl (1,3) sialyl (2,6) galactosylgloboside (homo sapiens) [golgi apparatus]. Acn13acngalgbside hs intracellular transport, no gene assigned.
- Sialyl (2,3) sialyl (2,6) galactosylgloboside (homo sapiens) [cytosol] <=> Sialyl (2,3) sialyl (2,6) galactosylgloboside (homo sapiens) [golgi apparatus]. Acn23acngalgbside intracellular transport, no gene assigned.
- 3',8'-LD1 [golgi apparatus] <=> 3',8'-LD1 [cytosol]. Blood group intracellular transport, no gene assigned.
- Disialyl galactosylgloboside (homo sapiens) [cytosol] <=> Disialyl galactosylgloboside (homo sapiens) [golgi apparatus]. Acnacngalgbside hs intracellular transport, no gene assigned.
- VI3NeuAc-nLc6Cer [golgi apparatus] <=> VI3NeuAc-nLc6Cer [cytosol]. Blood group intracellular transport, no gene assigned.
- Acetate [cytosol] <=> Acetate [golgi apparatus]. Acetate transport, Golgi apparatus, no gene assigned.
- Ceramide (homo sapiens) [cytosol] <=> Ceramide (homo sapiens) [golgi apparatus]. Ceramide transport protein, encoded by Cert1.
- Glucocerebroside (homo sapiens) [cytosol] <=> Glucocerebroside (homo sapiens) [golgi apparatus]. Ceramide transport protein, encoded by Cert1.
- Choline phosphate C5H13NO4P [cytosol] <=> Choline phosphate C5H13NO4P [golgi apparatus]. Choline phosphate intracellular transport, no gene assigned.
- Choline C5H14NO [golgi apparatus] <=> Choline C5H14NO [cytosol]. Choline intracellular transport, no gene assigned.
- ATP C10H12N5O13P3 [cytosol] + Chsterol c [golgi apparatus] + H2O [cytosol] => ADP C10H12N5O10P2 [cytosol] + Chsterol c [cytosol] + H+ [cytosol] + Phosphate [cytosol]. Cholesterol efflux (ATP depedent), golgi, encoded by Abca1.
- CMP C9H12N3O8P [golgi apparatus] + CMP-N-acetylneuraminate [cytosol] <=> CMP C9H12N3O8P [cytosol] + CMP-N-acetylneuraminate [golgi apparatus]. CMP-Sia Golgi transport via CMP antiport, encoded by Slc35a1.
- CO2 [cytosol] <=> CO2 [golgi apparatus]. CO2 Golgi transport, no gene assigned.
- Digalactosylceramidesulfate [cytosol] <=> Digalactosylceramidesulfate [golgi apparatus]. Digalsgalside hs intracellular transport, no gene assigned.
- Digalactosylceramide [cytosol] <=> Digalactosylceramide [golgi apparatus]. Digalside hs intracellular transport, no gene assigned.
- F1alpha [golgi apparatus] <=> F1alpha [lysosome]. F1alpha transport (from golgi to lysosome), no gene assigned.
- CoA [cytosol] <=> CoA [golgi apparatus]. CoA transport in Golgi via diffusion, no gene assigned.
- (Gal)3 (Glc)1 (GlcNAc)1 (LFuc)1 (Cer)1 [golgi apparatus] <=> (Gal)3 (Glc)1 (GlcNAc)1 (LFuc)1 (Cer)1 [cytosol]. Blood group intracellular transport, no gene assigned.
- (Gal)4 (Glc)1 (GlcNAc)2 (LFuc)1 (Cer)1 [golgi apparatus] <=> (Gal)4 (Glc)1 (GlcNAc)2 (LFuc)1 (Cer)1 [cytosol]. Blood group intracellular transport, no gene assigned.
- (Gal)6 (Glc)1 (GlcNAc)3 (LFuc)2 (Cer)1 [golgi apparatus] <=> (Gal)6 (Glc)1 (GlcNAc)3 (LFuc)2 (Cer)1 [cytosol]. Blood group intracellular transport, no gene assigned.
- Gal-Gal-Gal-Gal-Gal-Glc-Cer (homo sapiens) [cytosol] <=> Gal-Gal-Gal-Gal-Gal-Glc-Cer (homo sapiens) [golgi apparatus]. Galgalgalthcrm hs intracellular transport, no gene assigned.
- Galactosyl glucosyl ceramide [cytosol] <=> Galactosyl glucosyl ceramide [golgi apparatus]. Galgluside hs intracellular transport, no gene assigned.
- Galactocerebroside (homo sapiens) [cytosol] <=> Galactocerebroside (homo sapiens) [golgi apparatus]. Galactocerebroside intracellular transport, no gene assigned.
- III3Fuc-nLc6Cer [golgi apparatus] <=> III3Fuc-nLc6Cer [cytosol]. Blood group intracellular transport, no gene assigned.
- Lea glycolipid [golgi apparatus] <=> Lea glycolipid [cytosol]. Blood group intracellular transport, no gene assigned.
- (Gal)2 (GalNAc)1 (Glc)1 (GlcNAc)1 (LFuc)2 (Cer)1 [golgi apparatus] <=> (Gal)2 (GalNAc)1 (Glc)1 (GlcNAc)1 (LFuc)2 (Cer)1 [cytosol]. Blood group intracellular transport, no gene assigned.
- IV3-a-NeuAc,III3-a-Fuc-nLc4Cer [golgi apparatus] <=> IV3-a-NeuAc,III3-a-Fuc-nLc4Cer [cytosol]. Blood group intracellular transport, no gene assigned.
- IV3-a-Neu5Ac,III4-a-Fuc-Lc4Cer [golgi apparatus] <=> IV3-a-Neu5Ac,III4-a-Fuc-Lc4Cer [cytosol]. Blood group intracellular transport, no gene assigned.
- Ley glycolipid [golgi apparatus] <=> Ley glycolipid [cytosol]. Blood group intracellular transport, no gene assigned.
- V3Fuc,III3Fuc-nLc6Cer [golgi apparatus] <=> V3Fuc,III3Fuc-nLc6Cer [cytosol]. Blood group intracellular transport, no gene assigned.
- (Gal)4 (Glc)1 (GlcNAc)3 (LFuc)3 (Cer)1 [golgi apparatus] <=> (Gal)4 (Glc)1 (GlcNAc)3 (LFuc)3 (Cer)1 [cytosol]. Blood group intracellular transport, no gene assigned.
- (Gal)3 (Glc)1 (GlcNAc)2 (LFuc)3 (Cer)1 [golgi apparatus] <=> (Gal)3 (Glc)1 (GlcNAc)2 (LFuc)3 (Cer)1 [cytosol]. Blood group intracellular transport, no gene assigned.
- Leb glycolipid [golgi apparatus] <=> Leb glycolipid [cytosol]. Blood group intracellular transport, no gene assigned.
- Lacto-N-fucopentaosyl III ceramide [golgi apparatus] <=> Lacto-N-fucopentaosyl III ceramide [cytosol]. Blood group intracellular transport, no gene assigned.
- (Gal)3 (Glc)1 (GlcNAc)1 (LFuc)2 (Cer)1 [golgi apparatus] <=> (Gal)3 (Glc)1 (GlcNAc)1 (LFuc)2 (Cer)1 [cytosol]. Blood group intracellular transport, no gene assigned.
- Fucosyl galactosylgloboside (homo sapiens) [cytosol] <=> Fucosyl galactosylgloboside (homo sapiens) [golgi apparatus]. Fucgalgbside hs intracellular transport, no gene assigned.
- Gal-GlcNAc-Gal globoside (homo sapiens) [cytosol] <=> Gal-GlcNAc-Gal globoside (homo sapiens) [golgi apparatus]. Galacglcgalgbside hs intracellular transport, no gene assigned.
- D-Glucose [cytosol] <=> D-Glucose [golgi apparatus]. Glucose transport, Golgi apparatus, encoded by Slc2a1.
- GD1beta (homo sapiens) [cytosol] <=> GD1beta (homo sapiens) [golgi apparatus]. Gd1b2 hs intracellular transport, no gene assigned.
- GD1c (homo sapiens) [cytosol] <=> GD1c (homo sapiens) [golgi apparatus]. Gd1c hs  intracellular transport, no gene assigned.
- GDP C10H12N5O11P2 [cytosol] <=> GDP C10H12N5O11P2 [golgi apparatus]. GDP intracellular transport, no gene assigned.
- GP1c alpha (homo sapiens) [cytosol] <=> GP1c alpha (homo sapiens) [golgi apparatus]. Gp1calpha hs intracellular transport, no gene assigned.
- GP1c (homo sapiens) [cytosol] <=> GP1c (homo sapiens) [golgi apparatus]. Gp1c hs intracellular transport, no gene assigned.
- GQ1balpha (homo sapiens) [cytosol] <=> GQ1balpha (homo sapiens) [golgi apparatus]. Gq1balpha hs intracellular transport, no gene assigned.
- GQ1b (homo sapiens) [cytosol] <=> GQ1b (homo sapiens) [golgi apparatus]. Gq1b hs intracellular transport, no gene assigned.
- H2O [cytosol] <=> H2O [golgi apparatus]. H2O transport, Golgi apparatus, no gene assigned.
- GT1a (homo sapiens) [cytosol] <=> GT1a (homo sapiens) [golgi apparatus]. Gt1a hs intracellular transport, no gene assigned.
- H+ [golgi apparatus] <=> H+ [cytosol]. Proton transport, Golgi, no gene assigned.
- H+ [golgi apparatus] + Potassium [cytosol] <=> H+ [cytosol] + Potassium [golgi apparatus]. Potassium transport  via proton antiport, encoded by Slc9a7 or Slc9a8.
- D-Mannose [golgi apparatus] => D-Mannose [cytosol]. Mannose efflux from Golgi apparatus, no gene assigned.
- H+ [golgi apparatus] + Sodium [cytosol] <=> H+ [cytosol] + Sodium [golgi apparatus]. Sodium proton antiporter (H:NA is 1:1), encoded by Slc9a7 or Slc9a8.
- 9-O-Acetylated GD3 (homo sapiens) [cytosol] <=> 9-O-Acetylated GD3 (homo sapiens) [golgi apparatus]. Oagd3 hs intracellular transport, no gene assigned.
- 9-O-Acetylated GT3 (homo sapiens) [cytosol] <=> 9-O-Acetylated GT3 (homo sapiens) [golgi apparatus]. Oagt3 hs intracellular transport, no gene assigned.
- Phosphatidylcholine (homo sapiens) [cytosol] <=> Phosphatidylcholine (homo sapiens) [golgi apparatus]. Phosphatidylcholine scramblase, no gene assigned.
- 3'-Phosphoadenylyl sulfate [cytosol] <=> 3'-Phosphoadenylyl sulfate [golgi apparatus]. 3'-Phosphoadenylyl sufate Golgi transport, encoded by Slc35b2.
- Adenosine 3',5'-bisphosphate [golgi apparatus] => Adenosine 3',5'-bisphosphate [cytosol]. Adenosine 3',5'-bisphosphate Golgi transport, no gene assigned.
- Phosphatidic acid (homo sapiens) [cytosol] <=> Phosphatidic acid (homo sapiens) [golgi apparatus]. Phosphatidate scramblase, no gene assigned.
- Phosphatidylethanolamine (homo sapiens) [cytosol] <=> Phosphatidylethanolamine (homo sapiens) [golgi apparatus]. Phosphatidylethanolamine scramblase, no gene assigned.
- Phosphate [golgi apparatus] => Phosphate [cytosol]. Phosphate transport, Golgi apparatus, no gene assigned.
- Phosphatidylserine (homo sapiens) [cytosol] <=> Phosphatidylserine (homo sapiens) [golgi apparatus]. Phosphatidylserine scramblase, no gene assigned.
- Sphingomyelin (homo sapiens) [cytosol] <=> Sphingomyelin (homo sapiens) [golgi apparatus]. Sphingomyelin intracellular transport, no gene assigned.
- Sulfatide galactocerebroside (homo sapiens) [cytosol] <=> Sulfatide galactocerebroside (homo sapiens) [golgi apparatus]. Sgalside hs intracellular transport, no gene assigned.
- Ser FSLASH Thr g [golgi apparatus] <=> Ser FSLASH Thr g [lysosome]. Ser FSLASH Thrtg, no gene assigned.
- UDPgalactose [cytosol] => UDPgalactose [golgi apparatus]. UDPgalactose transport  Golgi apparatus, no gene assigned.
- UDPgalactose [cytosol] + UMP C9H11N2O9P [golgi apparatus] <=> UDPgalactose [golgi apparatus] + UMP C9H11N2O9P [cytosol]. UDP-Gal Golgi transport via CMP antiport, encoded by Slc35a2.
- UDP-D-glucuronate [golgi apparatus] + UMP C9H11N2O9P [cytosol] <=> UDP-D-glucuronate [cytosol] + UMP C9H11N2O9P [golgi apparatus]. UDPGlcA Golgi transport via UMP antiport, no gene assigned.
- UDPglucose [cytosol] + UMP C9H11N2O9P [golgi apparatus] <=> UDPglucose [golgi apparatus] + UMP C9H11N2O9P [cytosol]. UDP-Glc Golgi transport via CMP antiport, encoded by Slc35a3 or Slc35b4 or Slc35d2.
- UDP-D-xylose [cytosol] + UMP C9H11N2O9P [golgi apparatus] <=> UDP-D-xylose [golgi apparatus] + UMP C9H11N2O9P [cytosol]. UDP-Xyl Golgi transport via CMP antiport, encoded by Slc35b4.
- UDP-N-acetyl-D-galactosamine [cytosol] + UMP C9H11N2O9P [golgi apparatus] <=> UDP-N-acetyl-D-galactosamine [golgi apparatus] + UMP C9H11N2O9P [cytosol]. UDP-GalNAc Golgi transport via CMP antiport, encoded by Slc35a2.
- UDP-N-acetyl-D-glucosamine [cytosol] + UMP C9H11N2O9P [golgi apparatus] <=> UDP-N-acetyl-D-glucosamine [golgi apparatus] + UMP C9H11N2O9P [cytosol]. UDP-GlcNAc Golgi transport via CMP antiport, encoded by Slc35d2.
- Xyl-L-Ser (protein) [endoplasmic reticulum] => Xyl-L-Ser (protein) [golgi apparatus]. Xyl-L-Ser (protein) transport from endoplasmic reticulum to Golgi apparatus, no gene assigned.
- GDP-L-fucose [cytosol] + GMP C10H12N5O8P [golgi apparatus] <=> GDP-L-fucose [golgi apparatus] + GMP C10H12N5O8P [cytosol]. GDPFuc Golgi transport via CMP antiport, encoded by Slc35c1.
- GMP C10H12N5O8P [cytosol] <=> GMP C10H12N5O8P [golgi apparatus]. GMP transport (Golgi), no gene assigned.

Genes: Cert1, Abca1, Slc35a1, Slc2a1, Slc35c1, Slc9a7, Slc9a8, Slc35b2, Slc35a2, Slc35a3, Slc35b4, Slc35d2

Subsystem: Transport, Golgi Apparatus